Regulated entity: dUMP(2-)
Type: small molecule
Organism: Homo sapiens
Identifier: CHEBI:246422

Curated causal relations that act on it:
TK2 (Thymidine kinase 2, mitochondrial) up-regulates the quantity of dUMP(2-) (small molecule) by chemical modification.
  Evidence (PMID 25215937; Homo sapiens): Thymidine kinase 2 (TK2, EC 27.1.21) catalyzes the transfer of the γ-phosphate group from ATP to the 5′-hydroxyl group of thymidine (dT), deoxycytidine (dC), or deoxyuridine (dU) to form their corresponding monophosphates.

2'-deoxyuridine (small molecule) up-regulates the quantity of dUMP(2-) (small molecule) as its precursor.
  Evidence (PMID 25215937; Homo sapiens): Thymidine kinase 2 (TK2, EC 27.1.21) catalyzes the transfer of the γ-phosphate group from ATP to the 5′-hydroxyl group of thymidine (dT), deoxycytidine (dC), or deoxyuridine (dU) to form their corresponding monophosphates.

TYMS (Thymidylate synthase) down-regulates the quantity of dUMP(2-) (small molecule) by chemical modification.
  Evidence (PMID 21876188; Homo sapiens): In this pathway, 5,10-methyleneTHF, a one-carbon donor, is generated from serine by SHMT and used for the conversion of dUMP to dTMP in a reaction catalyzed by TYMS. The TYMS-catalyzed reaction generates dihydrofolate, which is converted to THF in an NADPH-dependent manner by DHFR.